Relations of Homo sapiens ICE1 in Comparative Toxicogenomics Database, through Pathway Commons

ICE1 is affected by 2,3,7,8-tetrachlorodibenzodioxine [PMID 21632981, 33387578]; Arsenic [PMID 25304211]; Enterolactone [PMID 19167446]; FR900359 [PMID 37730182]; Resveratrol [PMID 23557933]; aflatoxin B1 [PMID 27153756, 30157460]; all-trans-retinoic acid [PMID 15498508]; aristolochic acid A [PMID 33212167]; benzo[a]pyrene [PMID 27901495]; bisphenol A [PMID 31601247]; caffeine [PMID 35688186]; cisplatin [PMID 27594783]; coumarin [PMID 35688186]; coumestrol [PMID 19167446]; cyclosporin A [PMID 20106945]; lead(0) [PMID 31636367]; paracetamol [PMID 22230336]; potassium chromate [PMID 22714537]; quercetin [PMID 35688186]; ribonucleotide; sunitinib [PMID 31533062]; tamibarotene [PMID 15498508]; valproic acid [PMID 29154799].